(R)-Acetoin + NADP+ <=> Diacetyl + NADPH + H+
KEGG reaction R02856

Equation
(R)-Acetoin + NADP+ <=> Diacetyl + NADPH + H+

Compounds
- NADPH (C00005, C21H30N7O17P3)
- NADP+ (C00006, C21H29N7O17P3)
- H+ (C00080, H)
- Diacetyl (C00741, C4H6O2)
- (R)-Acetoin (C00810, C4H8O2)

Substrate-product pairs
- NADPH / NADP+ (RC00001)
- Diacetyl / (R)-Acetoin (RC00205)
